RHEA:84539: an alpha-L-Fuc-(1->2)-beta-D-Gal-(1->3)-beta-D-GalNAc derivative + UDP-N-acetyl-alpha-D-galactosamine = an alpha-D-GalNAc-(1->3)-[alpha-L-Fuc-(1->2)]-beta-D-Gal-(1->3)-beta-D-GalNAc derivative + UDP + H(+)

Left side:
- an alpha-L-Fuc-(1->2)-beta-D-Gal-(1->3)-beta-D-GalNAc derivative [α-L-Fuc-(1→2)-β-D-Gal-(1→3)-β-D-GalNAc]: CHEBI:233970; formula C20H34NO15R, charge 0; SMILES *O[C@@H]1O[C@H](CO)[C@H](O)[C@H](O[C@@H]2O[C@H](CO)[C@H](O)[C@H](O)[C@H]2O[C@@H]2O[C@@H](C)[C@@H](O)[C@@H](O)[C@@H]2O)[C@H]1NC(C)=O
- UDP-N-acetyl-alpha-D-galactosamine [UDP-N-acetyl-α-D-galactosamine(2−)]: CHEBI:67138; formula C17H25N3O17P2, charge -2; SMILES CC(=O)N[C@H]1[C@@H](OP(=O)([O-])OP(=O)([O-])OC[C@H]2O[C@@H](n3ccc(=O)[nH]c3=O)[C@H](O)[C@@H]2O)O[C@H](CO)[C@H](O)[C@@H]1O
Right side:
- an alpha-D-GalNAc-(1->3)-[alpha-L-Fuc-(1->2)]-beta-D-Gal-(1->3)-beta-D-GalNAc derivative [α-D-GalNAc-(1→3)-[α-L-Fuc-(1→2)]-β-D-Gal-(1→3)-β-D-GalNAc]: CHEBI:233968; formula C28H47N2O20R, charge 0; SMILES *O[C@@H]1O[C@H](CO)[C@H](O)[C@H](O[C@@H]2O[C@H](CO)[C@H](O)[C@H](O[C@H]3O[C@H](CO)[C@H](O)[C@H](O)[C@H]3NC(C)=O)[C@H]2O[C@@H]2O[C@@H](C)[C@@H](O)[C@@H](O)[C@@H]2O)[C@H]1NC(C)=O
- UDP [UDP(3−)]: CHEBI:58223; formula C9H11N2O12P2, charge -3; SMILES O=c1ccn([C@@H]2O[C@H](COP(=O)([O-])OP(=O)([O-])[O-])[C@@H](O)[C@H]2O)c(=O)[nH]1
- H(+) [hydron]: CHEBI:15378; formula H, charge 1; SMILES [H+]
Reaction SMILES (left to right): *O[C@@H]1O[C@H](CO)[C@H](O)[C@H](O[C@@H]2O[C@H](CO)[C@H](O)[C@H](O)[C@H]2O[C@@H]2O[C@@H](C)[C@@H](O)[C@@H](O)[C@@H]2O)[C@H]1NC(C)=O.CC(=O)N[C@H]1[C@@H](OP(=O)([O-])OP(=O)([O-])OC[C@H]2O[C@@H](N3C=CC(=O)NC3=O)[C@H](O)[C@@H]2O)O[C@H](CO)[C@H](O)[C@@H]1O>>*O[C@@H]1O[C@H](CO)[C@H](O)[C@H](O[C@@H]2O[C@H](CO)[C@H](O)[C@H](O[C@H]3O[C@H](CO)[C@H](O)[C@H](O)[C@H]3NC(C)=O)[C@H]2O[C@@H]2O[C@@H](C)[C@@H](O)[C@@H](O)[C@@H]2O)[C@H]1NC(C)=O.O=C1C=CN([C@@H]2O[C@H](COP(=O)([O-])OP(=O)([O-])[O-])[C@@H](O)[C@H]2O)C(=O)N1.[H+]
Status: approved, chemically balanced.
Gene Ontology function: GO:0004380 glycoprotein-fucosylgalactoside alpha-N-acetylgalactosaminyltransferase activity
Comment: Citation (not indexed by PubMed): DOI: 10.1021/acscatal.6b02755 J Ye, X Liu, P Peng, W Yi, X Chen, F Wang, H Cao (2016) Diversity-oriented enzymatic modular assembly of ABO histo-blood group antigens. ACS Catalysis, 6, 12, 8140-8144
Specific form of: an alpha-L-fucosyl-(1->2)-beta-D-galactosyl derivative + UDP-N-acetyl-alpha-D-galactosamine = an N-acetyl-alpha-D-galactosaminyl-(1->3)-[alpha-L-fucosyl-(1->2)]-beta-D-galactosyl derivative + UDP + H(+) (RHEA:19021)

Literature: PMID:18842049
